acetoacetate hydro-lyase (3-butynoate-forming)
KEGG reaction R01367

[Equation]
Acetoacetate <=> 3-Butynoate + H2O

[Compounds]
H2O (C00001, H2O)
Acetoacetate (C00164, C4H6O3)
3-Butynoate (C06144, C4H4O2)

[Substrate-product pairs]
Acetoacetate / 3-Butynoate (RC00504)

[Pathways]
Butanoate metabolism (map00650)
Metabolic pathways (map01100)

[Enzymes]
acetylenecarboxylate hydratase (EC 4.2.1.27)
